Reaction: (+)-larreatricin:oxygen 3'-hydroxylase
KEGG reaction R10193

[Equation]
(+)-Larreatricin + Oxygen + Reduced acceptor <=> (+)-3'-Hydroxylarreatricin + Acceptor + H2O

[Compounds]
H2O (C00001, H2O)
Oxygen (C00007, O2)
Acceptor (C00028)
Reduced acceptor (C00030)
(+)-Larreatricin (C20430, C18H20O3)
(+)-3'-Hydroxylarreatricin (C20431, C18H20O4)

[Substrate-product pairs]
(+)-Larreatricin / (+)-3'-Hydroxylarreatricin (RC00046)

[Enzymes]
(+)-larreatricin hydroxylase (EC 1.14.99.47)

[Cross-references]
RHEA: 34262
